kat6a (ZFIN:ZDB-GENE-021022-3)
GO-CAM causal activity model. Organism: Danio rerio.

Annotated activities:
- kat6a has histone acetyltransferase activity [PMID 15128673, PMID 18469222]
- kat6a acts causally upstream of or within embryonic body morphogenesis [PMID 15128673]
- kat6a acts causally upstream of or within cartilage development [PMID 16774997]
- kat6a acts causally upstream of or within anterior/posterior pattern specification [PMID 18469222]
- kat6a acts causally upstream of or within cartilage condensation [PMID 15128673]
- kat6a acts causally upstream of or within embryonic pattern specification [PMID 16759393]
- kat6a acts causally upstream of or within neural crest cell fate specification [PMID 16774997]
- kat6a acts causally upstream of or within embryonic skeletal system development [PMID 16774997]
- kat6a acts causally upstream of or within embryonic viscerocranium morphogenesis [PMID 15128673]
Other statements:
- kat6a (located in chromatin) [PMID 18469222]
- kat6a (located in nucleus) [PMID 15128673]